A compound

## Properties
Formula: C21H22O6
Exact mass: 370.1416
Mol weight: 370.39

## Classification
Lipids > PK  Polyketides > PK12 Flavonoids > PK1205 Isoflavonoids
Phytochemical compounds > Flavonoids > Isoflavonoids > Isoflavanones

Name of this compound: Sophoraisoflavanone A
KEGG compound C10530

## Cross-references
CAS: 69573-59-7
PubChem: 12713
ChEBI: 27494
LIPIDMAPS: LMPK12050480
KNApSAcK: C00002573
NIKKAJI: J459.277H
